Regulon: GlxR regulon
Organism: Corynebacterium aurimucosum ATCC 700975
Source: RegPrecise 3
Regulator type: Transcription factor
Regulation mode: repressor (activator)
Size: 89 genes in 52 operons
Method: comparative genomics reconstruction; positions are relative to the first gene's start codon
Biological process: Energy metabolism; Carbohydrate metabolism
Effector: Cyclic 3',5'-AMP
Regulator family: CRP
Regulator locus tag: cauri_0205
Regulog: GlxR - Corynebacteriaceae

Regulated operons:
Operon whiB4
  Site: TGTGACCTGTTAGACA at -165 (score 3.4)
  whiB4 (cauri_0202): Predicted transcriptional regulator, WhiB family
Operon glxR
  Site: AGTGACTAATTACACT at -130 (score 3.8)
  glxR (cauri_0205): Carbohydrate and energy metabolism global transcriptional regulator GlxR, Crp family
Operon qacA
  Site: TGTGACTTTAACAACA at -70 (score 4)
  qacA (cauri_2196): Antiseptic resistance protein
Operon sdhC-sdhA-sdhB-cg0448
  Site: TGTGACAAAAGTCTCA at -223 (score 4.4)
  sdhC (cauri_0257): Succinate dehydrogenase, cytochrome b subunit (EC 1.3.99.1)
  sdhA (cauri_0258): Succinate dehydrogenase, flavoprotein subunit (EC 1.3.99.1)
  sdhB (cauri_0259): Succinate dehydrogenase, iron-sulfur cluster subunit (EC 1.3.99.1)
  cg0448 (cauri_0260): Conserved hypothetical protein
Operon ramB
  Sites: TGAGACTTTTGTCACA at -195 (score 4.4); GGTAACCTAGCTCACA at -15 (score 4)
  ramB (cauri_0256): Acetate metabolism transcriptional regulator RamB, XRE family
Operon fadD5
  Site: TGTGGGAAAGGACACA at -19 (score 4)
  fadD5 (cauri_1816): Long-chain-fatty-acid--CoA ligase (EC 6.2.1.3)
Operon fadA2-acx
  Site: AGTGATAGAACTAACA at -110 (score 3.8)
  fadA2 (cauri_2168): 3-ketoacyl-CoA thiolase (EC 2.3.1.16) / Acetyl-CoA acetyltransferase (EC 2.3.1.9)
  acx (cauri_2169): Acyl-CoA oxidase 1, peroxisomal (EC 1.3.3.6)
Operon acn-acnR
  Site: TGTTCGATAACCCACA at -42 (score 3.4)
  acn (cauri_1236): Aconitate hydratase (EC 4.2.1.3) / 2-methylisocitrate dehydratase (EC 4.2.1.99)
  acnR (cauri_1235): Aconitase gene transcriptional regulator AcnR, TetR family
Operon whiB1
  Site: CGTGTCATTATTCTCA at -251 (score 3.4)
  whiB1 (cauri_0691): Predicted transcriptional regulator, WhiB family
Operon cg0879
  Sites: AGTGTCCAAAGTCACT at -293 (score 4.1); GGTGACCTGGATCGCG at -175 (score 3.5)
  cg0879 (cauri_0692): Conserved hypothetical protein
Operon serC
  Site: TGTGACTCTGCCAACA at -72 (score 3.7)
  serC (cauri_0766): Phosphoserine aminotransferase (EC 2.6.1.52)
Operon fas-IB
  Site: TGAGAAAAACCTCACA at -147 (score 4.1)
  fas-IB (cauri_0280): Fatty acids acetyl transferase (EC 2.3.1.38) / Enoyl-[acyl-carrier-protein] reductase of FASI (EC 1.3.1.9) / 3-hydroxypalmitoyl-[acyl-carrier-protein] dehydratase (EC 4.2.1.61)
Operon rpf2-ksgA-ispE
  Site: TGTGAGGATTTTCACT at -249 (score 4)
  rpf2 (cauri_0849): Cell wall-binding protein
  ksgA (cauri_0850): Dimethyladenosine transferase (EC 2.1.1.-)
  ispE (cauri_0851): 4-diphosphocytidyl-2-C-methyl-D-erythritol kinase (EC 2.7.1.148)
Operon cg1142-cg2803
  Site: TGCGACCTTCGTCACG at -30 (score 3.7)
  cg1142 (cauri_0587): Conserved hypothetical protein
  cg2803 (cauri_0588): Conserved hypothetical protein
Operon pfkA
  Site: GGTGTGTTTCTTCACT at -87 (score 3.6)
  pfkA (cauri_1116): 6-phosphofructokinase (EC 2.7.1.11)
Operon icd
  Site: GGTGGCGCGAGTCACA at -91 (score 4.2)
  icd (cauri_0526): Isocitrate dehydrogenase [NADP] (EC 1.1.1.42); Monomeric isocitrate dehydrogenase [NADP] (EC 1.1.1.42)
Operon echA3
  Site: TGTGATATGGAACACT at -29 (score 4.5)
  echA3 (cauri_0859): 3-hydroxyisobutyryl-CoA hydrolase (EC 3.1.2.4)
Operon cg0952-mctC
  Site: CGTGATTGAAGACACT at -72 (score 3.8)
  cg0952 (cauri_0770): Putative membrane protein
  mctC (cauri_0771): Monocarboxylic acid transporter
Operon cspB
  Site: TGTTAGCTATATCACA at -255 (score 4.4)
  cspB (cauri_0759): Cold-shock DNA-binding domain protein
Operon ptsG
  Site: AGTGCGTTATCCCACA at -189 (score 3.8)
  ptsG (cauri_2289): Glucose-specific PTS system, IIABC component
Operon ctaE-qcrC-qcrA-qcrB
  Site: TGTGATTTATCTCATT at -240 (score 4.2)
  ctaE (cauri_1699): Cytochrome c oxidase polypeptide III (EC 1.9.3.1)
  qcrC (cauri_1698): Ubiquinol cytochrome C oxidoreductase, cytochrome C1 subunit
  qcrA (cauri_1697): Ubiquinol-cytochrome C reductase, iron-sulfur subunit (EC 1.10.2.2)
  qcrB (cauri_1696): Ubiquinol cytochrome C oxidoreductase, cytochrome B subunit (EC 1.10.2.2)
Operon gluA-gluB-gluC-gluD
  Site: CATGATGTATATCACT at -35 (score 3.9)
  gluA (cauri_1495): Glutamate ABC transporter, ATP-binding protein
  gluB (cauri_1496): Glutamate ABC transporter, substrate-binding protein
  gluC (cauri_1497): Glutamate ABC transporter, permease protein 1
  gluD (cauri_1498): Glutamate ABC transporter, permease protein 2
Operon sugR
  Site: AGCGTCCGACATCACA at -232 (score 3.5)
  sugR (cauri_1478): Sugar metabolism transcriptional regulator SugR, DeoR family
Operon cg3220
  Site: TGCGCCCGAATTCACA at -64 (score 3.3)
  cg3220 (cauri_2404): conserved membrane-spanning protein
Operon rpf1
  Site: TGTGATATAGCTAACA at -289 (score 4.4)
  rpf1 (cauri_0758): Resuscitation-promoting factor Rpf1
Operon ctaD-serB-cg2778
  Site: TGTGTTCTAGATCACC at -236 (score 4.6)
  ctaD (cauri_2108): Cytochrome c oxidase polypeptide I (EC 1.9.3.1)
  serB (cauri_2107): Phosphoserine phosphatase (EC 3.1.3.3)
  cg2778 (cauri_2106): Putative hydrolase
Operon pck
  Site: CGTGCCTTAATTCACA at -186 (score 4)
  pck (cauri_2359): Phosphoenolpyruvate carboxykinase [GTP] (EC 4.1.1.32)
Operon aldA
  Site: TGTGTCGCCCATCACT at -81 (score 4.1)
  aldA (cauri_2317): Aldehyde dehydrogenase (EC 1.2.1.3)
Operon actA
  Site: TGTGGTGCATGTAACT at -67 (score 3.8)
  actA (cauri_2148): Butyryl-CoA:acetate-CoA transferase (EC 2.8.3.8)
Operon sucC-sucD
  Sites: TGTGAAGTGCAACGCT at -92 (score 3.6); AGTGGTTTGCATCACG at -63 (score 4.1)
  sucC (cauri_2063): Succinyl-CoA ligase [ADP-forming], beta chain (EC 6.2.1.5)
  sucD (cauri_2062): Succinyl-CoA ligase [ADP-forming], alpha chain (EC 6.2.1.5)
Operon glnA
  Site: AGTGCGCCGCATTACA at -234 (score 3.4)
  glnA (cauri_1720): Glutamine synthetase type I (EC 6.3.1.2)
Operon ctaC-ctaF
  Site: TGTGAATTGGGTCATA at -172 (score 4.3)
  ctaC (cauri_1701): Cytochrome c oxidase polypeptide II (EC 1.9.3.1)
  ctaF (cauri_1700): Cytochrome c oxidase polypeptide IV (EC 1.9.3.1)
Operon gntP
  Site: TGAGCTCTAGATCACC at -44 (score 4)
  gntP (cauri_0620): Gluconate permease
Operon ltsA
  Site: TATGACCCAATTCACA at -147 (score 4.3)
  ltsA (cauri_1702): Asparagine synthetase [glutamine-hydrolyzing] (EC 6.3.5.4)
Operon msiK1-cg2707
  Site: AGTGACTTAATTCACT at -71 (score 4.5)
  msiK1 (cauri_1277): Maltose/maltodextrin ABC transporter, ATP-binding protein
  cg2707 (cauri_1278): Predicted ATPase
Operon cg2610
  Site: TGTGAGGTGCCTCATG at -13 (score 3.8)
  cg2610 (cauri_1081): Predicted ABC transporter, substrate-binding protein
Operon pta-ackA
  Site: TGTGGGATAACGCACT at -180 (score 3.8)
  pta (cauri_2288): Phosphate acetyltransferase (EC 2.3.1.8)
  ackA (cauri_2287): Acetate kinase (EC 2.7.2.1)
Operon accD1
  Site: TGTGAGGGAAATCACC at -65 (score 4.4)
  accD1 (cauri_0563): Propionyl-CoA carboxylase beta chain (EC 6.4.1.3)
Operon prpD-prpB-prpC
  Site: TGTGATGCCTATCGCA at -47 (score 3.9)
  prpD (cauri_0542): 2-methylcitrate dehydratase (EC 4.2.1.79)
  prpB (cauri_0543): Methylisocitrate lyase (EC 4.1.3.30)
  prpC (cauri_0544): 2-methylcitrate synthase (EC 2.3.3.5)
Operon gabT2-hapE-lipN
  Site: AATGACCCACGTCATA at -46 (score 3.6)
  gabT2 (cauri_0643): 4-aminobutyrate aminotransferase (EC 2.6.1.19)
  hapE (cauri_0642): 4-hydroxyacetophenone monooxygenase (EC 1.14.13.84)
  lipN (cauri_0641): Putative lipase/esterase
Operon gabT2-gabP
  Site: GGTGGTAGGGGCCACA at -56 (score 3.5)
  gabT2 (cauri_0646): 4-aminobutyrate aminotransferase (EC 2.6.1.19)
  gabP (cauri_0647): Predicted amino acids permease
Operon putP
  Site: TGTGACCAAGGTAACC at -115 (score 3.9)
  putP (cauri_1030): Sodium/proline symporter
Operon fabG2-fas
  Sites: TGTTAGTTCTATCACT at -91 (score 3.8); TATGCCGCACGTCACA at -1 (score 4)
  fabG2 (cauri_2167): 3-oxoacyl-[acyl-carrier protein] reductase (EC 1.1.1.100)
  fas (cauri_2166): Acyl dehydratase
Operon atpB-atpE-atpF-atpH-atpA-atpG-atpD-atpC
  Site: TGTGACCAAGTACACT at -279 (score 4.1)
  atpB (cauri_1068): ATP synthase A chain (EC 3.6.3.14)
  atpE (cauri_1069): ATP synthase C chain (EC 3.6.3.14)
  atpF (cauri_1070): ATP synthase B chain (EC 3.6.3.14)
  atpH (cauri_1071): ATP synthase delta chain (EC 3.6.3.14)
  atpA (cauri_1072): ATP synthase alpha chain (EC 3.6.3.14)
  atpG (cauri_1073): ATP synthase gamma chain (EC 3.6.3.14)
  atpD (cauri_1074): ATP synthase beta chain (EC 3.6.3.14)
  atpC (cauri_1075): ATP synthase epsilon chain (EC 3.6.3.14)
Operon pqo
  Site: TGTTGTTAAAGTCACA at -115 (score 4)
  pqo (cauri_2195): Pyruvate oxidase [ubiquinone, cytochrome] (EC 1.2.2.2)
Operon dnaB
  Site: TGTGCGGATTTTCACA at -324 (score 3.8)
  dnaB (cauri_2437): Replicative DNA helicase (EC 3.6.1.-)
Operon gltA
  Site: TGTTGGCAGAGTCACA at -95 (score 3.7)
  gltA (cauri_0767): Citrate synthase (EC 2.3.3.1)
Operon DIP1662-cg3090
  Site: AGAGAACTAGCTCTCA at -81 (score 3.8)
  DIP1662 (cauri_1654): Predicted transcriptional regulator, GntR family
  cg3090 (cauri_1655): Predicted permease, MFS family
Operon ilvB-ilvN-ilvC
  Site: TGAGAAATAGATCCCA at -249 (score 3.7)
  ilvB (cauri_1130): Acetolactate synthase, large subunit (EC 2.2.1.6)
  ilvN (cauri_1131): Acetolactate synthase, small subunit (EC 2.2.1.6)
  ilvC (cauri_1132): Ketol-acid reductoisomerase (EC 1.1.1.86)
Operon pbp1B
  Site: TGTCTAACAGGTCACA at -71 (score 3.4)
  pbp1B (cauri_0201): Multimodular transpeptidase-transglycosylase (EC 2.4.1.129)
Operon ppc
  Site: AGTGCTCTGGGATACA at -63 (score 3.3)
  ppc (cauri_0522): Phosphoenolpyruvate carboxylase (EC 4.1.1.31)
Operon gap
  Site: AGTGAGATATCCCACC at -343 (score 3.8)
  gap (cauri_1200): NAD-dependent glyceraldehyde-3-phosphate dehydrogenase (EC 1.2.1.12)
